Irinotecan pathway
Organism: Rattus norvegicus. WikiPathways WP124.
Classified as: neutropenia; irinotecan drug pathway; cancer; diarrhea

This pathway shows the biotransformation of the chemotherapy prodrug irinotecan to form the active metabolite SN-38, an inhibitor of DNA topoisomerase I. SN-38 is primarily metabolized to the inactive SN-38 glucuronide by UGT1A1, the isoform catalyzing bilirubin glucuronidation. Irinotecan is used in the treatment of metastatic colorectal cancer, small cell lung cancer and several other solid tumors. There is large interpatient variability in response to irinotecan, as well as severe side effects such as diarrhea and neutropenia, which might be explained in part by genetic variation in the metabolic enzymes and transporters depicted here. Well-known variants to effect this pathway are the promoter polymorphic repeat in UGT1A1 (UGT1A1*28) and the 1236C>T polymorphism in ABCB1. While UGT1A1*28 genotype has been associated with toxicity, further evidence is needed to describe the roles of ABCB1 variants in toxicity.

Source: PharmGkb

Steps of the pathway:
- Irinotecan leads to SN-38 (catalysed by Ces2 (Ces2c), RGD:621508 (Ces1e), Bche)
- Irinotecan -- Irinotecan
- SN-38 leads to Neutropenia
- SN-38 -- SN-38
- SN-38 -- SN-38 (catalysed by Abcc1)
- SN-38 leads to SN-38G (catalysed by UGT1A9, Ugt1a1)
- SN-38 -- SN-38 (catalysed by (Abcg2, Abcc1, Abcc2))
- SN-38G -- SN-38G (catalysed by Abcc2)
- SN-38G leads to SN-38
- SN-38 leads to SN-38G (catalysed by Ugt1a6 (Ugt1a6a), Ugt1a1, UGT1A10)
- SN-38 leads to Diarrhea
- Irinotecan leads to APC (catalysed by CYP3A4)
- Irinotecan leads to M4 (catalysed by CYP3A4, CYP3A5)
- Irinotecan leads to NPC1 (catalysed by CYP3A5, CYP3A4)
- Irinotecan leads to SN-38 (catalysed by RGD:621508 (Ces1e):Ces2 (Ces2c) complex)
- Irinotecan -- Irinotecan (catalysed by (Abcc1, Abcc2))
- NPC1 leads to SN-38 (catalysed by RGD:621508 (Ces1e), Ces2 (Ces2c))
- Irinotecan leads to SN-38 (catalysed by (Ces2 (Ces2c), RGD:621508 (Ces1e)))
- Ugt1a6 (Ugt1a6a) catalyses Ugt1a6 (Ugt1a6a)

Gene products (13): Abcc1, Abcg2, Abcc2, Ces2c, Ces1e, CYP3A4, Ugt1a6a, Ugt1a1, UGT1A10, CYP3A5, Ugt1a9, NPC1, Bche

Small molecules: Irinotecan (Chemspider 54825), Irinotecan (CHEBI:80630), SN-38 (CHEBI:8988), M4, SN-38G (CHEBI:8990), APC (CHEBI:80551)

Diagram labels: Model human liver cell showing blood, bile and intestinal compartments, indicating tissue involvment of genes in the irinotecan pathway.; Liver Cell; Intestine
Notes on components:
- M4: molecular weight, 558
References:
- Desai AA et al. (2003) UGT pharmacogenomics: implications for cancer risk and cancer therapeutics. Pharmacogenetics. PMID 12893990
- Mathijssen RH et al. (2003) Irinotecan pathway genotype analysis to predict pharmacokinetics. Clin Cancer Res. PMID 12960109